Pathway: D-glucarate degradation
Organism: Pseudomonas syringae pv. tomato (strain ATCC BAA-871 / DC3000)

Class: Carbohydrate acid metabolism

Sub-pathway: 2,5-dioxopentanoate from D-glucarate
Step 2 of 2: Probable 5-dehydro-4-deoxyglucarate dehydratase, gene PSPTO_4549, UniProt Q87WJ7, EC 4.2.1.41
  5-dehydro-4-deoxy-D-glucarate + H(+) = 2,5-dioxopentanoate + CO2 + H2O [RHEA:24608]
  Evidence for the pathway: by sequence model
